Relations of Homo sapiens behenate in Recon X, through Pathway Commons
The pairs below are inferred automatically from reactions and complexes. Any citations are for those, not for the pair itself.

behenate is used to produce adenosine 5'-monophosphate [PMID 16868315, 17762044].
behenate reacts with coenzyme A(4-) [PMID 9153233, 10092594, 10578051, 16103133, 16868315, 16940157 and 1 more].